Erianin inhibits metastasis
Erianin inhibits cell migration and induces apoptosis by inhibiting VEGF-α/PI3K/AKT signaling pathway in malignant melanoma. Hao Sun, et al. Sci Rep. 2025;15(NA). PMC12056193, F7

Schematic illustration of Erianin inhibits metastasis. Erianin could inhibit the proliferation of A375, and the mechanism is partly related to the regulation of VEGF-α/VEGFR2 signaling pathway and PI3K/AKT/mTOR signaling pathway. ↓ represent downregulated proteins in the negative control group compared with in the high dose Erianin treatment group (ERH) group. = represent no significantly different between the negative control group compared with in the high dose Erianin treatment group (ERH) group (n = 6/group)

Automatic matches of the figure's words to Homo sapiens gene names (unchecked): VEGFA, VEGFB, VEGFC, VEGFD, PGF, KDR, PIK3CA, PIK3CB, PIK3CD, PIK3CG, PIK3R3, PIK3R4, PIK3R5, PIK3R6, PIK3R1, PIK3R2, MTOR, AKT1, AKT2, AKT3
